Possible Homo sapiens genes, matched automatically to the figure's text: CTNNB1, APC, EGF, MTOR, PTEN, BAD, SRC

Caption: Schematic drawing presents the detail signaling pathways of endometrial carcinogenesis. The genes mutations and imbalance of estrogen and progesterone may triggered the several pathways, including Ras/Raf/MEK/ERK signaling pathway, Wnt/β-catenin signaling pathway, AKT/PI3K Pathway, vascular endothelial growth factor (VEGF) pathway, and mtDNA mutation, involved in carcinogenesis to induce cell proliferation, angiogenesis, epithelial-mesenchymal transition, and anti-apoptosis effect, promoting the cancer cell to local invasion and distant metastasis.
Paper: Epithelial to Mesenchymal Transition and Cell Biology of Molecular Regulation in Endometrial Carcinogenesis. Hsiao-Chen Chiu, et al. J Clin Med. 2019 Apr;8(4):439. PMC6518354, F1
Pathway figure: Schematic drawing presents the detail signaling pathways of endometrial carcinogenesis
